The PTS L-Ascorbate (L-Asc) Family (TC 4.A.7)
=============================================

Transporter Classification Database family. Class 4: Group Translocators; subclass 4.A: Phosphotransfer-driven Group Translocators. Superfamily: PTS-AG Superfamily.

A single PTS permease of the L-Asc family of PTS permeases has been functionally characterized. This is the SgaTBA system (Tschieu et al., 2002), renamed UlaABC (utilization of L-ascorbate) by Yew and Gerlt (2002). The SgaTBA permease consists of three proteins: SgaT, SgaB, and SgaA. SgaT is a 12 TMS protein, possibly very distantly related to the MFS hexuronate permease of E. coli (TC #2.A.1.14.2). It presumably functions as a PTS IIC protein. This gene product as well as SgaB (homologous to but distantly related to IIB proteins of the PTS LAC family (TC #4.A.3)) and SgaA (homologous to but distantly related to IIA proteins of the PTS FRU family (TC #4.A.2)), are all essential for anaerobic L-ascorbate utilization, transport and phosphorylation (Zhang et al., 2003). This is the first documented example where the two sugar-specific energy-coupling proteins of a PTS permease are more closely related to the proteins of two different families. The sga regulation is controlled by the nearby YjfQ repressor (Campos et al., 2002; Zhang et al., 2003).

Homologues of SgaT, like other PTS protein homologues, have been identified in a large number of evolutionarily divergent bacteria but not in eukaryotes (Zhang et al., 2003). Bacteria which encode SgaT homologues include numerous Gram-negative proteobacteria as well as many low and high G+C Gram-positive bacteria. Except for species of Corynebacterium, Streptomyces and Bacillus, almost all organisms possessing SgaTBA homologues are human/animal pathogens. Several organisms have two or more SgaT paralogues including E. coli which has three. In E. coli, the SgaTBA homologues cannot transport L-ascorbate since the the sgaA, sgaB and sgaT mutants proved to be negative for L-ascorbate utilization, uptake and phosphorylation. In some of the homologues found in other bacteria, SgaB domains are fused C-terminal to the SgaT domains. For example, this is true of putative transporters in Vibrio cholerae (AAP96157; 586 aas), Pasteurella multocida (AAK02848; 625 aas) and Mycoplasma pulmonis (CAC13371; 650 aas). Homologues of SgaB and SgaA, but not SgaT, are also found in transcriptional activator proteins where they function in regulation rather than sugar transport (Greenberg et al., 2002).

The L-Asc Family is related to the Gat Family (TC# 4.A.5). The discovery of a nonhomologous, nontransporting Enzyme II complex specific for dihydroxyacetone resembling in sequence functionally characterized ATP-dependent dihydroxyacetone kinases (Gutknecht et al., 2001) illustrates the versatility of the PTS in recruiting proteins that evolved for other catalytic purposes into this PEP-dependent phosphotransferase system (Hvorup et al. 2003; Saier et al. 2005). Since not all established Enzyme II complexes are homologous (Saier and Reizer, 1994), the use of SgaT as an Enzyme IIC of the PTS, while representing a unique and novel example, does not establish a new principle. Nevertheless, the mechanism of phosphoryl transfer from SgaB-P to the substrate sugar acid may well prove to exhibit unique features.

The group translocation reaction catalyzed by SgaTBA is:

L-ascorbate (out) L-ascorbate-6-phosphate (in)